RHEA:39091: (2E)-decenedioyl-CoA + H2O = (3S)-hydroxydecanedioyl-CoA

Left side:
- (2E)-decenedioyl-CoA [trans-2-decenedioyl-CoA(5−)]: CHEBI:76347; formula C31H45N7O19P3S, charge -5; SMILES CC(C)(COP(=O)([O-])OP(=O)([O-])OC[C@H]1O[C@@H](n2cnc3c(N)ncnc32)[C@H](O)[C@@H]1OP(=O)([O-])[O-])[C@@H](O)C(=O)NCCC(=O)NCCSC(=O)/C=C/CCCCCCC(=O)[O-]
- H2O [water]: CHEBI:15377; formula H2O, charge 0; SMILES O
Right side:
- (3S)-hydroxydecanedioyl-CoA [(S)-3-hydroxydecanedioyl-CoA(5−)]: CHEBI:76348; formula C31H47N7O20P3S, charge -5; SMILES CC(C)(COP(=O)([O-])OP(=O)([O-])OC[C@H]1O[C@@H](n2cnc3c(N)ncnc32)[C@H](O)[C@@H]1OP(=O)([O-])[O-])[C@@H](O)C(=O)NCCC(=O)NCCSC(=O)C[C@@H](O)CCCCCCC(=O)[O-]
Reaction SMILES (left to right): CC(C)(COP(=O)([O-])OP(=O)([O-])OC[C@H]1O[C@@H](N2C=NC3=C2N=CN=C3N)[C@H](O)[C@@H]1OP(=O)([O-])[O-])[C@@H](O)C(=O)NCCC(=O)NCCSC(=O)/C=C/CCCCCCC(=O)[O-].[H]O[H]>>CC(C)(COP(=O)([O-])OP(=O)([O-])OC[C@H]1O[C@@H](N2C=NC3=C2N=CN=C3N)[C@H](O)[C@@H]1OP(=O)([O-])[O-])[C@@H](O)C(=O)NCCC(=O)NCCSC(=O)C[C@@H](O)CCCCCCC(=O)[O-]
Status: approved, chemically balanced.

Enzymes curated in Swiss-Prot (1 proteins, 1 organisms):
- Mus musculus (Mouse): Ehhadh, Peroxisomal bifunctional enzyme (Q9DBM2; physiological direction left-to-right; experimental; PMID:24075987)

Literature: PMID:24075987
